MNXR164793: reaction in the MetaNetX namespace

Reaction: 6 an oxidized b-type cytochrome + 4alpha-carboxy-ergosta-8,25(27)-dienol + 4 H2O = 6 a reduced b-type cytochrome + 3 O2 + 4alpha-methyl ergosta-8,25(27)-dienol
Not balanced or not checked.
Compounds:
- an oxidized b-type cytochrome (MNXM726594; metacycM:Cytochromes-B-Oxidized), C34H30FeN4O4*, charge -1, SMILES [*][Fe-]123N4C5=CC6=[N+]1C(=CC1=C(C=C)C(C)=C(C=C7C(C)=C(CCC(=O)[O-])C(=[N+]72)C=C4C(CCC(=O)[O-])=C5C)N13)C(C)=C6C=C
- 4alpha-carboxy-ergosta-8,25(27)-dienol (MNXM819360; metacycM:CPD-22099), C29H45O3, charge -1, SMILES C=C(C)[C@@H](C)CC[C@@H](C)[C@H]1CC[C@H]2C3=C(CC[C@]12C)[C@@]1(C)CC[C@H](O)[C@@H](C(=O)[O-])[C@@H]1CC3
- H2O (WATER; mnx:WATER), H2O, charge 0, SMILES [H]O[H]
- a reduced b-type cytochrome (MNXM726611; metacycM:Cytochromes-B-Reduced), C34H30FeN4O4*, charge -2, SMILES [*][Fe-2]123N4C5=CC6=[N+]1C(=CC1=C(C=C)C(C)=C(C=C7C(C)=C(CCC(=O)[O-])C(=[N+]72)C=C4C(CCC(=O)[O-])=C5C)N13)C(C)=C6C=C
- O2 (MNXM735438; chebi:15379), O2, charge 0, SMILES O=O
- 4alpha-methyl ergosta-8,25(27)-dienol (MNXM819361; metacycM:CPD-22101), C29H48O, charge 0, SMILES C=C(C)[C@@H](C)CC[C@@H](C)[C@H]1CC[C@H]2C3=C(CC[C@]12C)[C@@]1(C)CC[C@H](O)[C@@H](C)[C@@H]1CC3

The same reaction in each source database:
- MetaCyc RXN-20414: 4alpha-methyl ergosta-8,25(27)-dienol + 6 a ferrocytochrome b5 + 3 dioxygen + 5 H+ => 4alpha-carboxy-ergosta-8,25(27)-dienol + 6 a ferricytochrome b5 + 4 H2O
